Tokishakuyakusan extract (JP19)
KEGG drug D07021
Also called: Tokishakuyakusan

[Properties]
- Component: Japanese angelica root, Cnidium rhizome, Peony root, Poria sclerotium, Alisma rhizome, (Atractylodes rhizome | Atractylodes lancea rhizome)

[Efficacy]
- Analeptic, Analgesic, Anti-inflammatory, Blood replenishment, Diuretic, Emmenagogue

[Classification]
- Therapeutic category of drugs in Japan > 5  Crude drugs and Chinese medicine formulations > 52  Traditional Chinese medicines > 520  Traditional Chinese medicines > 5200  Traditional Chinese medicines
- Classification of Japanese OTC drugs > Kampo preparations > 78 Kampo formulas (210 formulas)
- Risk category of Japanese OTC drugs > Second-class OTC drugs > TCM formulas > Tokishakuyakusan
- Traditional Chinese Medicine in Japan > Formulas > Formulas for warming the interior > Formulas for warming the interior
- Traditional Chinese Medicine in Japan > Formulas > Formulas for blood > Formulas for replenishing blood
- Traditional Chinese Medicine in Japan > Formulas > Formulas for dampness > Diuretic formulas
- Drugs listed in the Japanese Pharmacopoeia > Crude drugs

[Comment]
- Therapeutic category: 5200
- Product: D07021<JP>

[Cross-references]
- PubChem: 51091363
